Pathway figure: Hyperglycemia-induced endothelial dysfunction and activation
Paper: Hyperglycemia and Endothelial Dysfunction in Atherosclerosis: Lessons from Type 1 Diabetes. Steven Daniel Funk, et al. Int J Vasc Med. 2012;2012:569654. PMC3303762, F3

Caption: Hyperglycemia-induced endothelial dysfunction and activation. (a) Hyperglycemia induces metabolic dysfunction through mitochondrial production of superoxide, resulting in PARP activation and subsequent altered glycolytic flux to enhance diacylglycerol production (DAG), methylglyoxal production, and hexosamine and polyol pathway activity. (b) Hyperglycemia-induced oxidative stress is further enhanced by metabolic overproduction of DAG and decreases in NADH+/reduced glutathione (GSH), as well as stimulation of the RAGE receptor. Oxidative stress reduces protective mediators (NO bioavailability) and enhances inflammatory transcription factor (NF-κB) activation resulting in inflammatory gene expression and leukocyte recruitment.
